lotaustralin biosynthesis

Organisms with evidence: Manihot esculenta, Linum usitatissimum, Lotus japonicus, Manihot esculenta, Trifolium repens
Source: PlantCyc 17.0

Reactions in order:
1. L-isoleucine + a reduced [NADPH-hemoprotein reductase] + dioxygen => N-hydroxy-L-isoleucine + an oxidized [NADPH-hemoprotein reductase] + H2O + H+ (EC 1.14.13.117)
   enzyme: isoleucine N-monooxygenase [Manihot esculenta], encoded by CYP79D2, CYP79D1; evidence: PMID 10636899. Note: CYP79D1 and CYP79D2 catalyze the conversion of L-valine and L-isoleucine to the corresponding oximes, the first committed step in linamarin and lotaustralin biosynthesis in cassava. Among the five amino acids used by plants in cyanogenic glucoside biosynthesis, only valine and isoleucine can be metabolized by CYP79D1 and CYP79D2. The enzyme activity towards L-valine is higher than that of L-isoleucine. This correlates well with the higher content of valine-derived linamarin in cassava. D-valine or D-isoleucine is not metabolized by either of the two enzymes.
   enzyme: isoleucine N-monooxygenase [Lotus japonicus], encoded by CYP79D4; evidence: PMID 15122013. Note: CYP79D3 and CYP79D4 catalyze the conversion of L-valine and L-isoleucine to the corresponding oximes, the first committed step in linamarin and lotaustralin biosynthesis in Lotus japonicus. Both enzymes have a higher activity towards L-isoleucine than L-valine. The catalytic efficiency (Kcat/Km) is 6-fold higher with L-isoleucine than with L-valine. This correlates well with the higher content of isoleucine-derived lotaustralin in Lotus janonicus. None of the enzymes metabolize L-tyrosine, L-phenylalanine, L-leucine, L-tryptophan, L-methionine, or L-proline. The CYP79D4 transcripts are exclusively detected in roots. However Lotus japonicus roots do not accumulate detectable cyanogenic glucosides. This reflects the low level transcription of CYP79D4 or low level valine and isoleucine in the roots.
   enzyme: isoleucine N-monooxygenase [Lotus japonicus], encoded by CYP79D3; evidence: PMID 15122013. Note: CYP79D3 and CYP79D4 catalyze the conversion of L-valine and L-isoleucine to the corresponding oximes, the first committed step in linamarin and lotaustralin biosynthesis in Lotus japonicus. Both enzymes have a higher activity towards L-isoleucine than L-valine. The catalytic efficiency (Kcat/Km) is 6-fold higher with L-isoleucine than with L-valine. This correlates well with the higher content of isoleucine-derived lotaustralin in Lotus janonicus. None of the enzymes metabolize L-tyrosine, L-phenylalanine, L-leucine, L-tryptophan, L-methionine, or L-proline. The CYP79D3 transcripts are highest in the apical leaves which correlates well with the CYP79D3 activity and thus indicates that the activity of CYP79D3 is regulated at the transcriptional level.
2. N-hydroxy-L-isoleucine + a reduced [NADPH-hemoprotein reductase] + dioxygen => N,N-dihydroxy-L-isoleucine + an oxidized [NADPH-hemoprotein reductase] + H2O (EC 1.14.13.117)
   enzyme: N-hydroxyisoleucine N-monooxygenase [Manihot esculenta], encoded by CYP79D2, CYP79D1; evidence: PMID 10636899. Note: CYP79D1 and CYP79D2 catalyze the conversion of L-valine and L-isoleucine to the corresponding oximes, the first committed step in linamarin and lotaustralin biosynthesis in cassava. Among the five amino acids used by plants in cyanogenic glucoside biosynthesis, only valine and isoleucine can be metabolized by CYP79D1 and CYP79D2. The enzyme activity towards L-valine is higher than that of L-isoleucine. This correlates well with the higher content of valine-derived linamarin in cassava. D-valine or D-isoleucine is not metabolized by either of the two enzymes.
   enzyme: N-hydroxyisoleucine N-monooxygenase [Lotus japonicus], encoded by CYP79D4; evidence: PMID 15122013. Note: CYP79D3 and CYP79D4 catalyze the conversion of L-valine and L-isoleucine to the corresponding oximes, the first committed step in linamarin and lotaustralin biosynthesis in Lotus japonicus. Both enzymes have a higher activity towards L-isoleucine than L-valine. The catalytic efficiency (Kcat/Km) is 6-fold higher with L-isoleucine than with L-valine. This correlates well with the higher content of isoleucine-derived lotaustralin in Lotus janonicus. None of the enzymes metabolize L-tyrosine, L-phenylalanine, L-leucine, L-tryptophan, L-methionine, or L-proline. The CYP79D4 transcripts are exclusively detected in roots. However Lotus japonicus roots do not accumulate detectable cyanogenic glucosides. This reflects the low level transcription of CYP79D4 or low level valine and isoleucine in the roots.
   enzyme: N-hydroxyisoleucine N-monooxygenase [Lotus japonicus], encoded by CYP79D3; evidence: PMID 15122013. Note: CYP79D3 and CYP79D4 catalyze the conversion of L-valine and L-isoleucine to the corresponding oximes, the first committed step in linamarin and lotaustralin biosynthesis in Lotus japonicus. Both enzymes have a higher activity towards L-isoleucine than L-valine. The catalytic efficiency (Kcat/Km) is 6-fold higher with L-isoleucine than with L-valine. This correlates well with the higher content of isoleucine-derived lotaustralin in Lotus janonicus. None of the enzymes metabolize L-tyrosine, L-phenylalanine, L-leucine, L-tryptophan, L-methionine, or L-proline. The CYP79D3 transcripts are highest in the apical leaves which correlates well with the CYP79D3 activity and thus indicates that the activity of CYP79D3 is regulated at the transcriptional level.
3. H+ + N,N-dihydroxy-L-isoleucine => (1E,2S)-2-methylbutanal oxime + CO2 + H2O
   enzyme: N,N-dihydroxy-L-isoleucine decarboxylase [Manihot esculenta], encoded by CYP79D2, CYP79D1; evidence: PMID 10636899. Note: CYP79D1 and CYP79D2 catalyze the conversion of L-valine and L-isoleucine to the corresponding oximes, the first committed step in linamarin and lotaustralin biosynthesis in cassava. Among the five amino acids used by plants in cyanogenic glucoside biosynthesis, only valine and isoleucine can be metabolized by CYP79D1 and CYP79D2. The enzyme activity towards L-valine is higher than that of L-isoleucine. This correlates well with the higher content of valine-derived linamarin in cassava. D-valine or D-isoleucine is not metabolized by either of the two enzymes.
4. (1E,2S)-2-methylbutanal oxime => (1Z,2S)-2-methylbutanal oxime
   enzyme: 2-methylbutanal oxime cis-trans isomerase [Manihot esculenta], encoded by CYP79D2, CYP79D1; evidence: PMID 10636899. Note: CYP79D1 and CYP79D2 catalyze the conversion of L-valine and L-isoleucine to the corresponding oximes, the first committed step in linamarin and lotaustralin biosynthesis in cassava. Among the five amino acids used by plants in cyanogenic glucoside biosynthesis, only valine and isoleucine can be metabolized by CYP79D1 and CYP79D2. The enzyme activity towards L-valine is higher than that of L-isoleucine. This correlates well with the higher content of valine-derived linamarin in cassava. D-valine or D-isoleucine is not metabolized by either of the two enzymes.
5. (1Z,2S)-2-methylbutanal oxime => (2S)-methylbutanenitrile + H2O (EC 1.14.13.-)
   enzyme: (Z)-2-methylbutanal-oxime dehydratase [Manihot esculenta], encoded by CYP71E7; evidence: PMID 21045121. Note: CYP71E7 is a cytochrome p450 enzyme involved in the formation of two important cyanogenic glucosides, linamarin and lotaustralin in cassava (Manihot esculenta). These cyanogenic compounds are potentially toxic and need to be removed from cassava prior to its consumption by humans. However, careful elimination of these compounds can also reduce the nutritional quality of cassava food products Therefore breeding efforts aimed at reducing the amount of these cyanogenic glucosides in cassava could be beneficial, especially for rural farmers in the Latin America, Africa, and Asia. When expressed in yeast microsomes, CYP71E7 is capable of performing sequential dehydration and C-hydroxylation reactions to convert amino-acid-derived oximes into their respective cyanohydrins. It has the highest rate of turnover (21 +/- 2 min^-1) with the valine-derived oxime, (Z)-2-methylpropanal-oxime, the precursor to linamarin. The level of turnover is somewhat reduced (17 +/- 1 min^-1) for (Z)-2-methylbutanal oxime, the precursor to lotaustralin. These differences in substrate turnover may help to account for the observed ratio of 97:3 ratio of linamarin and lotaustralin in cassava (cited in:) Although they may not be endogenous substrates, CYP71E7 can also act on the oximes derived from phenylalanine and tryptophan, though with substantially lower turnover rates (1.3 +/- 0.2 min^-1 and 8.1 ± 0.3 min^-1, respectively). CYP71E7 has a close paralog (94% amino acid similarity) located nearby in the genome. There is evidence that these paralogs are expressed in the same cell types within the leaf petiole as CYP79D1 and CYP79D2, the two upstream genes in the cyanogenic glucoside biosynthesis pathways.
   enzyme: AT5G25130 [Arabidopsis thaliana], encoded by AT5G25130
6. (2S)-methylbutanenitrile + a reduced [NADPH-hemoprotein reductase] + dioxygen => 2-hydroxy-2-methylbutanenitrile + H2O + an oxidized [NADPH-hemoprotein reductase] (EC 1.14.13.-)
   enzyme: 2-methylbutyronitrile hydroxylase [Manihot esculenta], encoded by CYP71E7; evidence: PMID 21045121. Note: CYP71E7 is a cytochrome p450 enzyme involved in the formation of two important cyanogenic glucosides, linamarin and lotaustralin in cassava (Manihot esculenta). These cyanogenic compounds are potentially toxic and need to be removed from cassava prior to its consumption by humans. However, careful elimination of these compounds can also reduce the nutritional quality of cassava food products Therefore breeding efforts aimed at reducing the amount of these cyanogenic glucosides in cassava could be beneficial, especially for rural farmers in the Latin America, Africa, and Asia. When expressed in yeast microsomes, CYP71E7 is capable of performing sequential dehydration and C-hydroxylation reactions to convert amino-acid-derived oximes into their respective cyanohydrins. It has the highest rate of turnover (21 +/- 2 min^-1) with the valine-derived oxime, (Z)-2-methylpropanal-oxime, the precursor to linamarin. The level of turnover is somewhat reduced (17 +/- 1 min^-1) for (Z)-2-methylbutanal oxime, the precursor to lotaustralin. These differences in substrate turnover may help to account for the observed ratio of 97:3 ratio of linamarin and lotaustralin in cassava (cited in:) Although they may not be endogenous substrates, CYP71E7 can also act on the oximes derived from phenylalanine and tryptophan, though with substantially lower turnover rates (1.3 +/- 0.2 min^-1 and 8.1 ± 0.3 min^-1, respectively). CYP71E7 has a close paralog (94% amino acid similarity) located nearby in the genome. There is evidence that these paralogs are expressed in the same cell types within the leaf petiole as CYP79D1 and CYP79D2, the two upstream genes in the cyanogenic glucoside biosynthesis pathways.
7. 2-hydroxy-2-methylbutanenitrile + UDP-α-D-glucose => H+ + lotaustralin + UDP (EC 2.4.1.63)
   enzyme: UDP-glucose:acetone cyanohydrin β-glucosyltransferase [Linum usitatissimum], gene not recorded

Genes (6): CYP79D2, CYP79D4, CYP79D3, CYP79D1, CYP71E7, AT5G25130

Identifier: PWY-5990
Pathway class: Cyanogenic Glucoside Biosynthesis
Part of: superpathway of linamarin and lotaustralin biosynthesis
Expected taxonomic range: Papaveraceae; Linaceae; Fabaceae; Euphorbiaceae; Asteraceae
References: PMID 1727632, 10636899, 15122013, 5417265

Summary:
Lotaustralin is a cyanogenic glycoside. Cyanogenic glycosides are β-glycosides of α-hydroxinitriles. They are derived from amino acids, including tyrosine, phenylalanine, valine, leucine, isoleucine, and cyclopentenyl-glycine. Cyanogenic glycosides present in more than 2500 plant species, including the economically important plants cassava, sorghum, flax and lotus. This group of compounds is involved in seed germination and plant defense. Generally, a particular cyanogenic glycoside occurs only in one or two plant families, and conversely, only one or two cyanogenic glycosides are present in a given plant. However, the isoleucine-derived lotaustralin and valine-derived linamarin have a broader distribution in the plant kingdom. They have been reported in five plant families, and co-exist in lotus, flax and cassava. The biosynthesis pathway of lotaustralin is analogous to linamarin biosynthesis. In Lotus japonicus, lotaustralin and linamarin are synthesized and stored in young growing tissues like seedlings, apical leaves and stems. They are not transported to other tissues. Roots and dry seeds contain no detectable cyanogenic glucosides. However in cassava, both cyanogenic glucosides are found in all parts of the plant.
